Dichlorisone (INN)
KEGG drug D07814

[Properties]
  Formula: C21H26Cl2O4
  Exact mass: 412.1208
  Mol weight: 413.33

[Efficacy]
  Anti-inflammatory (topical), Glucocorticoid receptor agonist

[Targets]
  NR3C1 (GR)

[Pathways of the targets]
  Neuroactive ligand-receptor interaction (hsa04080)

[Classification]
  Target-based classification of drugs > Nuclear receptors > Estrogen like receptors > 3-Ketosteroid receptor > NR3C1 (GR)

[Comment]
  Adrenal cortex hormone
  Chemical structure group: DG02936

[Cross-references]
  CAS: 7008-26-6
  PubChem: 96024511
  LigandBox: D07814
  NIKKAJI: J8.880C
